Relations of Homo sapiens RPL18 in Comparative Toxicogenomics Database, through Pathway Commons
Pathway Commons computed the links between genes from records about chemicals. Many just mean that two genes share a chemical or a treatment in the cited papers.

RPL18 has its expression controlled by FGF2 [PMID 37664457].
RPL18 has its state changed by AQP7 [PMID 11972053, 32406909]; AQP9 [PMID 11972053, 19341753, 32406909]; AS3MT [PMID 28537708, 32406909]; CTSL [PMID 23968587, 32406909]; GSTO1 [PMID 16930657, 32406909]; OGA; PNP [PMID 12928150, 19248796, 32406909]; SLCO1B1 [PMID 16479312, 32406909].
RPL18 is affected by (+)-catechin [PMID 24763279]; 2,2',4,4'-Tetrabromodiphenyl ether [PMID 31675489]; 2,4,6-tribromophenol [PMID 31675489]; 2,4-dibromophenyl 2,4,6-tribromophenyl ether [PMID 31675489]; 2-amino-14,16-dimethyloctadecan-3-ol [PMID 32044396]; 3,3',5,5'-tetrabromobisphenol A [PMID 31675489]; Arsenic Trioxide [PMID 25419056]; Bisphenol B [PMID 34186270]; FR900359 [PMID 37730182]; N(alpha)-methyl-L-tryptophan [PMID 31054353]; acrolein [PMID 32699268, 32845096]; alpha-pinene [PMID 32699268]; aristolochic acid A [PMID 33212167]; arsenite(3-) [PMID 32406909]; artenimol; benzo[a]pyrene [PMID 27901495]; bisphenol A [PMID 21786754, 30903817, 31675489, 32145629, 34186270, 37567409]; bisphenol F [PMID 34186270]; caffeine [PMID 35688186]; cannabidiol [PMID 34122009]; chloropicrin [PMID 26352163]; decabromodiphenyl ether [PMID 31675489]; enzyme inhibitor [PMID 23301498]; ivermectin [PMID 32959892]; lead(0) [PMID 28903495].
RPL18 is affected by ozone [PMID 32699268, 32845096]; perfluorooctanoic acid [PMID 26879310]; ribonucleotide; sodium arsenite [PMID 30528433]; sunitinib [PMID 31533062]; valproic acid [PMID 29154799]; volatile organic compound [PMID 32699268].
RPL18 is in a complex with G3BP1.